MNXR171949: reaction in the MetaNetX namespace

Reaction: taurine (MNXM282) + tricosanoate (MNXM87883) = N-tricosanoyl-taurine (MNXM748333) + H2O (WATER)
Mass and charge balanced.

The same reaction in each source database:
- Rhea 63164: N-tricosanoyl-taurine + H2O = tricosanoate + taurine
